# RIPK1
Organism: Homo sapiens
Modification: phosphorylation
Protein name: Receptor-interacting serine/threonine-protein kinase 1

Substrates and sites (the sources may list a subunit or partner of the modifying enzyme):
DAB2IP: Ser700 [PhosphoSite, phosphoELM]; Ser728 [PhosphoSite, SIGNOR; PMID 17389591, 27858941]
MAP3K1: Ser970 [SIGNOR; PMID 11369754]
RIPK1: Ser14 [PhosphoSite, SIGNOR; PMID 18408713]; Ser15 [PhosphoSite, RLIMS-P, SIGNOR; PMID 27383048, 18408713]; Ser20 [PhosphoSite, SIGNOR; PMID 18408713]; Ser161 [PhosphoSite, RLIMS-P, SIGNOR; PMID 28176780, 18408713]; Ser166 [PhosphoSite, SIGNOR; PMID 18408713]